Reaction: ADP-L-glycero-beta-D-manno-heptose + Heptosyl-kdo2-lipidA (glucosediaminyl) = Heptosyl-heptosyl-kdo2-lipidA (glucosediaminyl) + ADP
Not balanced or not checked.
Compounds:
- ADP-L-glycero-beta-D-manno-heptose (MNXM1108522; chebi:61506), C17H25N5O16P2, charge -2, SMILES NC1=C2N=CN([C@@H]3O[C@H](COP(=O)([O-])OP(=O)([O-])O[C@@H]4O[C@H]([C@@H](O)CO)[C@@H](O)[C@H](O)[C@@H]4O)[C@@H](O)[C@H]3O)C2=NC=N1
- Heptosyl-kdo2-lipidA (glucosediaminyl) (MNXM148276; biggM:hlipan)
- Heptosyl-heptosyl-kdo2-lipidA (glucosediaminyl) (MNXM148275; biggM:hhlipan)
- ADP (MNXM40333; chebi:456216), C10H12N5O10P2, charge -3, SMILES NC1=NC=NC2=C1N=CN2[C@@H]1O[C@H](COP(=O)([O-])OP(=O)([O-])[O-])[C@@H](O)[C@H]1O

The same reaction in each source database:
- BiGG: ADP C10H12N5O10P2 + H+ + Heptosyl-heptosyl-kdo2-lipidA (glucosediaminyl) = ADP-L-glycero-D-manno-heptose + Heptosyl-kdo2-lipidA (glucosediaminyl)

Names: Heptosyltransferase II (LPS core synthesis) (glucosediaminyl)

Source identifiers: BiGG HEPT2N
MetaNetX MNXR100605
